Target: SIM2
Organism: Homo sapiens
Identifier: Q14190
Protein name: Single-minded homolog 2

Regulation collected from pathway and interaction resources:
- ATM (Serine-protein kinase ATM) acts on SIM2 [PhosphoSite; PMID 30531838]
- AR (Androgen receptor) regulates transcription of SIM2 [HTRIdb; PMID 20610535]
- CTNNB1 (Catenin beta-1) induces transcription of SIM2 [TFactS; PMID 15579438]
- FOXP3 (Forkhead box protein P3) regulates transcription of SIM2 [HTRIdb; PMID 20554955]
- MYB (Transcriptional activator Myb) induces transcription of SIM2 [GEREDB, RegNetwork, TRED, TRRUST, DoRothEA confidence A; PMID 11404025]
- MYC (Myc proto-oncogene protein) induces transcription of SIM2 [DoRothEA-A, HTRI, HTRIdb, RegNetwork, TRED, DoRothEA confidence A; PMID 12695333]
- Phosphorylation at Ser115 by ATM [PhosphoSite]
- Binding partners, no direction known: ARNT2 [HINT, SPIKE; PMID 14701734, 27472814, 33961781, 16713569]

Intercellular roles and location: intracellular